Regulon: Sauraur_010100005312 regulon
Species: Staphylococcus aureus subsp. aureus USA300_TCH1516
Database: Abasy Atlas

Targets (7):
- Sauraur_010100005307, anti-sigma B factor antagonist
- Sauraur_010100005312, sigma factor B regulator
- USA300HOU_2059, RNA polymerase sigma factor SigB
- USA300HOU_2061, anti-sigma B factor antagonist
- USA300HOU_2062, sigma factor B regulator
- rsbW (USA300HOU_2060), serine-protein kinase RsbW
- Sauraur_010100005292, DNA-directed RNA polymerase sigma subunit FliA
